MNXR96404: C226 transport into the mitochondria

Reaction: Cervonyl carnitine (MNXM8387) [side 1] = Cervonyl carnitine (MNXM8387) [side 2]
Mass and charge balanced. Transport between compartments.

The same reaction in each source database:
- BiGG C226CRNt (C226 transport into the mitochondria): Cervonyl carnitine [mitochondrion] = Cervonyl carnitine [cytosol]
- VMH C226CRNt: cervonyl carnitine [cytosol] => cervonyl carnitine [mitochondrion]
